# (R)-Dihydrocamalexate
KEGG compound C21722
Also called: (4R)-2-(1H-Indol-3-yl)-4,5-dihydrothiazole-4-carboxylate

## Properties
Formula: C12H10N2O2S
Exact mass: 246.0463
Mol weight: 246.29

## Reactions
2-(L-Cystein-S-yl)-2-(1H-indol-3-yl)acetonitrile + [Reduced NADPH---hemoprotein reductase] + Oxygen <=> (R)-Dihydrocamalexate + Hydrogen cyanide + [Oxidized NADPH---hemoprotein reductase] + 2 H2O (R11814, EC 1.14.19.52)
(R)-Dihydrocamalexate + [Reduced NADPH---hemoprotein reductase] + Oxygen <=> Camalexin + CO2 + [Oxidized NADPH---hemoprotein reductase] + 2 H2O (R11815, EC 1.14.19.52)

## Cross-references
PubChem: 350078299
